SBML model, repository biomodels-net/path2models: Taste transduction

Organism: Homo sapiens
Annotated as: KEGG hsa04742, GO:0050909

Model of “Taste transduction” in “Homo sapiens (human)”
All taste pathways are proposed to converge on common elements that mediate a rise in intracellular Ca2+ followed by neurotransmitter release. Na+ salt depolarizes taste cells by passive influx of Na+ through the amiloride-sensitive Na+ channel (ENaC). Acids depolarize taste cells by a variety of mechanisms, including influx of protons (H+) through ENaC and a proton-gated cation channel (MDEG). Two putative umami receptors have been identified: a truncated variant of the metabotropic glutamate receptor mGluR4 and the heterodimer, T1R1 + T1R3. Umami receptors are coupled to a signaling pathway involving activation of PLCbeta2, production of IP3 and diacylglycerol, release of Ca2+ from intracellular stores and activation of a transient receptor potential channel, TRPM5. Bitter compounds, such as denatonium and PROP, activate particular T2R/TRB isoforms, which activate gustducin heterotrimers. Activated alpha-gustducin stimulates PDE to hydrolyze cAMP, whereas betagamma subunits activate PLCbeta2 to generate IP3, which leads to release of Ca2+ from internal stores. Artificial sweeteners activate GPCRs (T1R heterodimers) apparently linked via PLC to IP3 production and release of Ca2+ from intracellular stores. Sugars apparently activate GPCRs linked via AC to cAMP production which, in turn, may inhibit basolateral K+ channels through phosphorylation by cAMP-activated protein kinase A (PKA).
Original Entry
KGML comment: “Creation date: May 13, 2010 13:33:59 +0900 (GMT+09:00)”
KGML version was: 0.71

Compartments: Taste transduction (size 1)

Species
- Sucrose: symbol qual_Sucrose; KEGG C00089; CHEBI:17992. Original Kegg Entry 1-alpha-D-Glucopyranosyl-2-beta-D-fructofuranoside All given names: Sucrose Cane sugar Saccharose 1-alpha-D-Glucopyranosyl-2-beta-D-fructofuranoside Formula: C12H22O11
- Na+: symbol qual_Na; KEGG C01330; CHEBI:29101. Original Kegg Entry Sodium ion All given names: Sodium cation Na+ Sodium(1+) Sodium ion Formula: Na
- TAS1R2: symbol qual_TAS1R2; KEGG hsa:80834; GeneID 80834; OMIM:606226; Ensembl ENSG00000179002; UniProt Q8TE23 TAS1R2; hgnc HGNC:14905. Original Kegg Entry Description for “TAS1R2, GPR71, T1R2, TR2”: taste receptor, type 1, member 2
- CACNA1: symbol qual_CACNA1; KEGG hsa:773; KEGG hsa:774; GeneID 773; GeneID 774; OMIM:601011; OMIM:601012; Ensembl ENSG00000141837; Ensembl ENSG00000148408. Original Kegg Entry Description for “CACNA1A, APCA, BI, CACNL1A4, CAV2.1, EA2, FHM, HPCA, MHP, MHP1, SCA6”: calcium channel, voltage-dependent, P/Q type, alpha 1A subunit Description for “CACNA1B, BIII, CACNL1A5, CACNN, Cav2.2”: calcium channel, voltage-dependent, N type, alpha 1B subunit
- GNB1: symbol qual_GNB1; KEGG hsa:2782; KEGG hsa:2784; KEGG hsa:2785; KEGG hsa:51764; GeneID 2782; GeneID 2784; GeneID 2785; GeneID 51764. Original Kegg Entry Description for “GNB1”: guanine nucleotide binding protein (G protein), beta polypeptide 1 Description for “GNB3”: guanine nucleotide binding protein (G protein), beta polypeptide 3 Description for “GNG3”: guanine nucleotide binding protein (G protein), gamma 3 Description for “GNG13, G(gamma)13, h2-35”: guanine nucleotide binding protein (G protein), gamma 13
- GNAT3: symbol qual_GNAT3; KEGG hsa:346562; GeneID 346562; OMIM:139395; Ensembl ENSG00000214415; UniProt A8MTJ3 GNAT3; hgnc HGNC:22800. Original Kegg Entry Description for “GNAT3, GDCA”: guanine nucleotide binding protein, alpha transducing 3
- TAS1R3: symbol qual_TAS1R3; KEGG hsa:83756; GeneID 83756; OMIM:605865; Ensembl ENSG00000169962; UniProt Q7RTX0 TAS1R3; hgnc HGNC:15661. Original Kegg Entry Description for “TAS1R3, T1R3”: taste receptor, type 1, member 3
- SCNN1: symbol qual_SCNN1; KEGG hsa:6337; KEGG hsa:6338; KEGG hsa:6340; GeneID 6337; GeneID 6338; GeneID 6340; OMIM:600228; OMIM:600760. Original Kegg Entry Description for “SCNN1A, BESC2, ENaCa, ENaCalpha, FLJ21883, SCNEA, SCNN1”: sodium channel, nonvoltage-gated 1 alpha Description for “SCNN1B, BESC1, ENaCb, ENaCbeta, SCNEB”: sodium channel, nonvoltage-gated 1, beta Description for “SCNN1G, BESC3, ENaCg, ENaCgamma, PHA1, SCNEG”: sodium channel, nonvoltage-gated 1, gamma
- Ca2+: symbol qual_Ca2; KEGG C00076; CHEBI:29108. Original Kegg Entry Calcium ion All given names: Calcium cation Ca2+ Calcium(2+) Calcium ion Formula: Ca
- H+: symbol qual_H; KEGG C00080; CHEBI:15378. Original Kegg Entry Hydron All given names: H+ Hydron Formula: H
- K+: symbol qual_K; KEGG C00238; CHEBI:29103. Original Kegg Entry Potassium ion All given names: Potassium cation K+ Potassium(1+) Potassium ion Formula: K
- cAMP: symbol qual_cAMP; KEGG C00575; CHEBI:17489. Original Kegg Entry cAMP All given names: 3',5'-Cyclic AMP Cyclic adenylic acid Cyclic AMP Adenosine 3',5'-phosphate Adenosine 3',5'-cyclic phosphate cAMP Formula: C10H12N5O6P
- cGMP: symbol qual_cGMP; KEGG C00942; KEGG C00575; CHEBI:16356; CHEBI:17489. Original Kegg Entry cGMP All given names: 3',5'-Cyclic GMP Guanosine 3',5'-cyclic monophosphate Guanosine 3',5'-cyclic phosphate Cyclic GMP cGMP Formula: C10H12N5O7P cAMP All given names: 3',5'-Cyclic AMP Cyclic adenylic acid Cyclic AMP Adenosine 3',5'-phosphate Adenosine 3',5'-cyclic phosphate cAMP Formula: C10H12N5O6P
- Saccharin sodium anhydrous: symbol qual_Saccharin_sodium_anhydrous; KEGG C12284. Original Kegg Entry Saccharin sodium anhydrous Formula: C7H4NO3S. Na
- KCNB1: symbol qual_KCNB1; KEGG hsa:3745; GeneID 3745; OMIM:600397; Ensembl ENSG00000158445; UniProt Q14721 KCNB1; hgnc HGNC:6231. Original Kegg Entry Description for “KCNB1, DRK1, KV2.1, h-DRK1”: potassium voltage-gated channel, Shab-related subfamily, member 1
- TRPM5: symbol qual_TRPM5; KEGG hsa:29850; GeneID 29850; OMIM:604600; Ensembl ENSG00000070985; UniProt Q9NZQ8 TRPM5; hgnc HGNC:14323. Original Kegg Entry Description for “TRPM5, LTRPC5, MTR1”: transient receptor potential cation channel, subfamily M, member 5
- PRK: symbol qual_PRK; KEGG hsa:5566; KEGG hsa:5567; KEGG hsa:5568; KEGG hsa:5613; GeneID 5566; GeneID 5567; GeneID 5568; GeneID 5613. Original Kegg Entry Description for “PRKACA, MGC102831, MGC48865, PKACA”: protein kinase, cAMP-dependent, catalytic, alpha (EC:2.7.11.11) Description for “PRKACB, DKFZp781I2452, MGC41879, MGC9320, PKACB”: protein kinase, cAMP-dependent, catalytic, beta (EC:2.7.11.11) Description for “PRKACG, KAPG, PKACg”: protein kinase, cAMP-dependent, catalytic, gamma (EC:2.7.11.11) Description for “PRKX, PKX1”: protein kinase, X-linked (EC:2.7.11.1)
- GMP: symbol qual_GMP; KEGG C00025; KEGG C00144; KEGG C00130; CHEBI:16015; CHEBI:17345; CHEBI:17202. Original Kegg Entry Glutamate All given names: L-Glutamate L-Glutamic acid L-Glutaminic acid Glutamate Formula: C5H9NO4 Guanylic acid All given names: GMP Guanosine 5'-phosphate Guanosine monophosphate Guanosine 5'-monophosphate Guanylic acid Formula: C10H14N5O8P 5'-IMP All given names: IMP Inosinic acid Inosine monophosphate Inosine 5'-monophosphate Inosine 5'-phosphate 5'-Inosinate 5'-Inosinic acid 5'-Inosine monophosphate 5'-IMP Formula: C10H13N4O8P
- Ins(1,4,5)P3: symbol qual_Ins145P3; KEGG C01245; CHEBI:16595. Original Kegg Entry Ins(1,4,5)P3 All given names: D-myo-Inositol 1,4,5-trisphosphate 1D-myo-Inositol 1,4,5-trisphosphate Inositol 1,4,5-trisphosphate Ins(1,4,5)P3 Formula: C6H15O15P3
- Propylthiouracil: symbol qual_Propylthiouracil; KEGG C07569; CHEBI:8502. Original Kegg Entry Propylthiouracil Formula: C7H10N2OS
- GRM4: symbol qual_GRM4; KEGG hsa:2914; GeneID 2914; OMIM:604100; Ensembl ENSG00000124493; UniProt Q14833 GRM4; UniProt A1L4F9; hgnc HGNC:4596. Original Kegg Entry Description for “GRM4, GPRC1D, MGC177594, MGLUR4, mGlu4”: glutamate receptor, metabotropic 4
- PLCB2: symbol qual_PLCB2; KEGG hsa:5330; GeneID 5330; OMIM:604114; Ensembl ENSG00000137841; UniProt Q00722 PLCB2; UniProt Q59F77; hgnc HGNC:9055; EC 3.1.4.11. Original Kegg Entry Description for “PLCB2, FLJ38135”: phospholipase C, beta 2 (EC:3.1.4.11)
- TAS1R1: symbol qual_TAS1R1; KEGG hsa:80835; GeneID 80835; OMIM:606225; Ensembl ENSG00000173662; UniProt Q7RTX1 TAS1R1; UniProt A8K7J9; hgnc HGNC:14448. Original Kegg Entry Description for “TAS1R1, GPR70, T1R1, TR1”: taste receptor, type 1, member 1
- PDE1A: symbol qual_PDE1A; KEGG hsa:5136; GeneID 5136; OMIM:171890; Ensembl ENSG00000115252; UniProt P54750 PDE1A; hgnc HGNC:8774; EC 3.1.4.17. Original Kegg Entry Description for “PDE1A, HCAM1, HSPDE1A, MGC26303”: phosphodiesterase 1A, calmodulin-dependent (EC:3.1.4.17)
- ACCN1: symbol qual_ACCN1; KEGG hsa:40; GeneID 40; OMIM:601784; Ensembl ENSG00000108684; UniProt Q16515 ASIC2; UniProt E9PBX2 ASIC2; hgnc HGNC:99. Original Kegg Entry Description for “ACCN1, ACCN, ASIC2, ASIC2a, BNC1, BNaC1, MDEG, hBNaC1”: amiloride-sensitive cation channel 1, neuronal
- ADCY: symbol qual_ADCY; KEGG hsa:112; KEGG hsa:114; KEGG hsa:196883; GeneID 112; GeneID 114; GeneID 196883; OMIM:600294; OMIM:103070. Original Kegg Entry Description for “ADCY6, AC6, DKFZp779F075, KIAA0422”: adenylate cyclase 6 (EC:4.6.1.1) Description for “ADCY8, AC8, ADCY3, HBAC1”: adenylate cyclase 8 (brain) (EC:4.6.1.1) Description for “ADCY4, AC4”: adenylate cyclase 4 (EC:4.6.1.1)
- GNAS: symbol qual_GNAS; KEGG hsa:2778; GeneID 2778; OMIM:139320; Ensembl ENSG00000087460; UniProt P63092 GNAS; UniProt P84996 GNAS; UniProt O95467 GNAS; UniProt Q5JWF2 GNAS. Original Kegg Entry Description for “GNAS, AHO, C20orf45, GNAS1, GPSA, GSA, GSP, MGC33735, NESP, PHP1A, PHP1B, PHP1C, POH”: GNAS complex locus
- TAS2R: symbol qual_TAS2R; KEGG hsa:259285; KEGG hsa:259286; KEGG hsa:259287; KEGG hsa:259289; KEGG hsa:259290; KEGG hsa:259291; KEGG hsa:259292; KEGG hsa:259294. Original Kegg Entry Description for “TAS2R39, T2R39, T2R57”: taste receptor, type 2, member 39 Description for “TAS2R40, GPR60, MGC126844, MGC126846, T2R40, T2R58”: taste receptor, type 2, member 40 Description for “TAS2R41, MGC119928, MGC119929, T2R41, T2R59”: taste receptor, type 2, member 41 Description for “TAS2R43, T2R43, T2R52”: taste receptor, type 2, member 43 Description for “TAS2R31, T2R31, T2R44, T2R53, TAS2R44”: taste receptor, type 2, member 31 Description for “TAS2R45, GPR59, MGC119923, MGC119924, MGC119925, T2R45, ZG24P”: taste receptor, type 2, member 45 Description for “TAS2R4
- ITPR3: symbol qual_ITPR3; KEGG hsa:3710; GeneID 3710; OMIM:147267; Ensembl ENSG00000096433; UniProt Q14573 ITPR3; UniProt A6H8K3; UniProt Q59ES2; hgnc HGNC:6182. Original Kegg Entry Description for “ITPR3, FLJ36205, IP3R, IP3R3”: inositol 1,4,5-trisphosphate receptor, type 3
- Calcium signaling pathway: symbol qual_Calcium_signaling_pathway; KEGG hsa04020; GO:0019722. Original Kegg Entry Calcium signaling pathway - Homo sapiens (human)
- undefined: symbol qual_undefined; KEGG hsa:83756; KEGG hsa:80835. Original Kegg Entry This species is a group, consisting of 2 components: TAS1R3 TAS1R1

Logical rules
- ITPR3: 
   inputs: PLCB2 (regulates)
- TRPM5: 
   inputs: ITPR3 (regulates)
- PRK: 
   inputs: ADCY (regulates)
- GNAT3: 
   inputs: undefined (activates)
- PDE1A: 
   inputs: GNAT3 (activates)
- PLCB2: 
   inputs: GNB1 (activates)
- GNAT3: 
   inputs: TAS2R (activates)
- PDE1A: 
   inputs: GNAT3 (activates)
- PLCB2: 
   inputs: GNB1 (activates)
- GNAT3: 
   inputs: undefined (activates)
- PLCB2: 
   inputs: GNB1 (activates)
- GNAS: 
   inputs: undefined (activates)
- ADCY: 
   inputs: GNB1 (activates)
- KCNB1: 
   inputs: PRK (inhibits)